Pathway: ADP-L-glycero-beta-D-manno-heptose biosynthesis
Organism: Salmonella typhi

Class: Nucleotide-sugar biosynthesis

Sub-pathway: ADP-L-glycero-beta-D-manno-heptose from D-glycero-beta-D-manno-heptose 7-phosphate
Step 1 of 4: Bifunctional protein HldE, gene hldE (STY3379), UniProt Q8XEW9, EC 2.7.1.167, 2.7.7.70
  D-glycero-beta-D-manno-heptose 7-phosphate + ATP = D-glycero-beta-D-manno-heptose 1,7-bisphosphate + ADP + H(+) [RHEA:27473]
  D-glycero-beta-D-manno-heptose 1-phosphate + ATP + H(+) = ADP-D-glycero-beta-D-manno-heptose + diphosphate [RHEA:27465]
  Function: Catalyzes the phosphorylation of D-glycero-D-manno-heptose 7-phosphate at the C-1 position to selectively form D-glycero-beta-D-manno-heptose-1,7-bisphosphate.
  Function: Catalyzes the ADP transfer from ATP to D-glycero-beta-D-manno-heptose 1-phosphate, yielding ADP-D-glycero-beta-D-manno-heptose.
  Evidence for the pathway: by sequence model
Step 2 of 4: D-glycero-beta-D-manno-heptose-1,7-bisphosphate 7-phosphatase, gene gmhB (STY0275), UniProt Q8Z989, EC 3.1.3.82
  D-glycero-beta-D-manno-heptose 1,7-bisphosphate + H2O = D-glycero-beta-D-manno-heptose 1-phosphate + phosphate [RHEA:28518] PMID:25848029
  Cofactors: Mg(2+), Zn(2+)
  Location: Cytoplasm
  Function: Converts the D-glycero-beta-D-manno-heptose 1,7-bisphosphate intermediate into D-glycero-beta-D-manno-heptose 1-phosphate by removing the phosphate group at the C-7 position in vitro. Also catalyzes the dephosphorylation of D-glycero-alpha-D-manno-heptose 1,7-bisphosphate and 2-deoxy-D-manno-2-octoulosonate-8-phosphate in vitro.
Step 3 of 4: Bifunctional protein HldE, gene hldE (STY3379), UniProt Q8XEW9, EC 2.7.1.167, 2.7.7.70
  D-glycero-beta-D-manno-heptose 7-phosphate + ATP = D-glycero-beta-D-manno-heptose 1,7-bisphosphate + ADP + H(+) [RHEA:27473]
  D-glycero-beta-D-manno-heptose 1-phosphate + ATP + H(+) = ADP-D-glycero-beta-D-manno-heptose + diphosphate [RHEA:27465]
  Evidence for the pathway: by sequence model
Step 4 of 4: ADP-L-glycero-D-manno-heptose-6-epimerase, gene hldD (STY4085), UniProt P67913, EC 5.1.3.20
  ADP-D-glycero-beta-D-manno-heptose = ADP-L-glycero-beta-D-manno-heptose [RHEA:17577]
  Cofactors: NADP(+)
  Evidence for the pathway: by sequence model
